# (Gal)2 (GlcNAc)1 (LFuc)1
KEGG glycan G07151

[Properties]
Mass: 691.6
Composition: (Gal)2 (GlcNAc)1 (LFuc)1

[Classification]
Glycan epitopes [br08111.html]

[Cross-references]
CCSD
:
3692
6314
6315
8904
GlyTouCan:
G76802PQ
JCGGDB:
JCGG-STR012994
